# KCNA1 homotetramer

Organism: Homo sapiens
Source: CORUM
Purification: coimmunoprecipitation
Reference: PMID 15361858

Subunits (1):
- KCNA1 (potassium voltage-gated channel subfamily A member 1): Potassium voltage-gated channel subfamily A member 1; 4 copies

Synonyms: K1v.1 homotetramer
Functions: voltage-gated potassium channel activity; potassium ion transport; voltage-gated potassium channel complex; potassium ion transmembrane transport
Drugs: Fampridine (4-aminopyridine) interacts with KCNA1 and inhibits its activity. (PMID:28225274) Guanidine blocks KCNA4 homotetramer activity. (PMID: 21926190)
